Raf activation signaling (through Grb2 and Sos) ( B cell receptor signaling )
Source: INOH, through Pathway Commons. Organism: Homo sapiens.
Genes (9): ARAF, BRAF, GRB2, HRAS, KRAS, NRAS, RAF1, SOS1, SOS2
Small molecules (1): GTP
The pairs below are inferred automatically from reactions and complexes. Any citations are for those, not for the pair itself. Where INOH names a whole class, such as kinases, every member is listed, tested or not.

Network:
- GTP affects ARAF [PMID 7758431, 11399424, 12461567, 15220003, 15221855, 15541651 and 5 more]; BRAF [PMID 1386920, 7758431, 8073291, 8601312, 9560161, 10976102 and 27 more]; RAF1 [PMID 1386920, 1639773, 1708096, 1990291, 1996324, 7758431 and 48 more].
- HRAS changes the state of ARAF [PMID 7758431, 11399424, 12461567, 15220003, 15221855, 15541651 and 5 more]; BRAF [PMID 1386920, 7758431, 8073291, 8601312, 9560161, 11278445 and 39 more]; RAF1 [PMID 1386920, 1639773, 1708096, 1990291, 1996324, 7758431 and 49 more].
- Each of KRAS, NRAS changes the state of ARAF [PMID 7758431, 11399424, 12461567, 15220003, 15221855, 15541651 and 5 more]; BRAF [PMID 1386920, 7758431, 8073291, 8601312, 9560161, 11278445 and 39 more]; RAF1 [PMID 1386920, 1639773, 1708096, 1990291, 1996324, 7758431 and 45 more].
- SOS1 changes the state of HRAS [PMID 1371879, 1377053, 1379346, 1460037, 1532814, 1549362 and 261 more]; KRAS [PMID 1371879, 1377053, 1460037, 1532814, 1569084, 1604323 and 153 more]; NRAS [PMID 1371879, 1377053, 1460037, 1532814, 1569084, 1604323 and 150 more].
- SOS2 changes the state of HRAS [PMID 7513258, 7629138, 7731718, 8387483, 8479541, 8490966 and 25 more]; KRAS, NRAS [PMID 10446041, 11399424, 12461567, 15082862, 15110798, 15179030 and 10 more].
- Found in complexes with one another: GRB2, SOS1 [PMID 8112292, 9489702, 9716598, 11071869, 11377828, 11777939 and 6 more].
- Found in complexes with one another: GRB2, SOS2 [PMID 11377828, 15220003, 15689573, 16621671, 16998536, 17097148 and 1 more].